pretenellin A (cpd34602) in ModelSEED biochemistry

formula C21H25NO4, charge 0, mass 354.425; SMILES CCC(C)/C=C(C)/C=C/C(=O)c1c(O)[nH]c(Cc2ccc(O)cc2)c1O; InChIKey VXURKRKRWRZNGZ-QDPFKYGGSA-N

MetaCyc CPD-17124

Formed in:
- ATP + L-Tyrosine + CPD-17125 <=> PPi + AMP + ACP + pretenellin A (rxn43018)
Consumed in:
- O2 + NADH-P-OR-NOP + pretenellin A <=> 2 H2O + NAD-P-OR-NOP + 3-[(2E,4E)-4,6-dimethyl-2,4-octadienoyl]-4-hydroxy-5-(4-hydroxyphenyl)-2(1H)-pyridinone (rxn44395)
- O2 + Reduced flavin + pretenellin A <=> 2 H2O + 2 H+ + Flavin + 3-[(2E,4E)-4,6-dimethyl-2,4-octadienoyl]-4-hydroxy-5-(4-hydroxyphenyl)-2(1H)-pyridinone (rxn59574)